Cytochromes-C-Reduced (cpd26785) in ModelSEED biochemistry

formula C34H32FeN4O4R2S2, charge -2; SMILES *SC(C)C1=C(C)C2=[N+]3C1=Cc1c(C)c(CCC(=O)[O-])c4[n]1[Fe-2]31[n]3c(c(C)c(C(C)S*)c3=C2)=CC2=[N+]1C(=C4)C(CCC(=O)[O-])=C2C

Synonyms: A-REDUCED-TORY-PROTEIN; Cytochromes-C554-Red; Reduced-Cyc1-cytochromes; Reduced-CycA1-cytochromes; Reduced-NapC-proteins; Reduced-cytochromes-C4; Reduced-cytochromes-c551; a ferro c-type cytochrome c

MetaCyc A-REDUCED-TORY-PROTEIN, Cytochromes-C-Reduced, Cytochromes-C554-Red

Formed in:
- 2 Cytochromes-C-Oxidized + Ubiquinols <=> 2 H+ + 2 Cytochromes-C-Reduced + Ubiquinones (rxn16999, EC 1.10.2.2)
- 2 H2O + NH3 + 6 Cytochromes-C-Oxidized <=> 7 H+ + Nitrite + 6 Cytochromes-C-Reduced (rxn17263, EC 1.7.2.2)
- H2O + (CH3)3N + 2 Cytochromes-C-Oxidized <=> 3 H+ + (CH3)3NO + 2 Cytochromes-C-Reduced (rxn17265, EC 1.7.2.3)
- D-Lactate + 2 Cytochromes-C-Oxidized <=> Pyruvate + 2 H+ + 2 Cytochromes-C-Reduced (rxn19372, EC 1.1.2.4)
- L-Galactono-1,4-lactone + 2 Cytochromes-C-Oxidized <=> L-Ascorbate + 3 H+ + 2 Cytochromes-C-Reduced (rxn19746, EC 1.3.2.3)
- H2O + Glycine + 2 Cytochromes-C-Oxidized <=> NH3 + Glyoxalate + 2 H+ + 2 Cytochromes-C-Reduced (rxn19856, EC 1.4.2.1)
- L-Lactate + 2 Cytochromes-C-Oxidized <=> Pyruvate + 2 H+ + 2 Cytochromes-C-Reduced (rxn20010, EC 1.1.2.3)
- D-Mannitol + Cytochromes-C-Oxidized <=> 2 H+ + D-Fructose + Cytochromes-C-Reduced (rxn20175, EC 1.1.2.2)
- H2O + Nitrous oxide + 2 Cytochromes-C-Oxidized <=> 2 H+ + 2 NO + 2 Cytochromes-C-Reduced (rxn20282, EC 1.7.2.5)
- H2O + NO + Cytochromes-C-Oxidized <=> H+ + Nitrite + Cytochromes-C-Reduced (rxn20286, EC 1.7.2.1)
- H2O + Nitrite + Cytochromes-C-Oxidized <=> 3 H+ + Nitrate + Cytochromes-C-Reduced (rxn20694, EC 1.7.2.-)
- Cytochromes-C-Oxidized + POLYVINYL-ALCOHOL <=> 4 H+ + Cytochromes-C-Reduced + Oxidized-Polyvinyl-Alcohol (rxn21628, EC 1.1.2.6)
- H2S2O3 + 2 Cytochromes-C-Oxidized + SoxZY-Proteins <=> 2 Cytochromes-C-Reduced + SoxZY-Thiocysteine-Sulfate (rxn22260)
- 3 H2O + 6 Cytochromes-C-Oxidized + SoxZY-S-Thiocysteine <=> 6 Cytochromes-C-Reduced + SoxZY-Thiocysteine-Sulfate (rxn22264)
- H2O + N2 + 2 Cytochromes-C-Oxidized <=> 2 H+ + Nitrous oxide + 2 Cytochromes-C-Reduced (rxn22446, EC 1.7.2.4)
- Ethanol + Cytochromes-C-Oxidized <=> 2 H+ + Acetaldehyde + Cytochromes-C-Reduced (rxn22945)
- H2O + Arsenite + 2 Cytochromes-C-Oxidized <=> 3 H+ + Arsenate + 2 Cytochromes-C-Reduced (rxn23021, EC 1.20.2.1)
- L-Ascorbate + 2 Cytochromes-C-Oxidized <=> H+ + Dehydroascorbate + 2 Cytochromes-C-Reduced (rxn23225)
- H2O + Lupanine + 2 Cytochromes-C-Oxidized <=> 2 H+ + 17-Hydroxylupanine + 2 Cytochromes-C-Reduced (rxn23228, EC 1.17.2.2)
- L-Galactono-1,4-lactone + 4 Cytochromes-C-Oxidized <=> 4 H+ + Dehydroascorbate + 4 Cytochromes-C-Reduced (rxn23448, EC 1.3.2.3)
- H2S + 2 Cytochromes-C-Oxidized <=> H+ + S + 2 Cytochromes-C-Reduced (rxn24656, EC 1.8.2.3)
- H2O + Sulfite + 2 Cytochromes-C-Oxidized <=> Sulfate + 3 H+ + 2 Cytochromes-C-Reduced (rxn27263, EC 1.8.2.1)
- 2 H2S2O3 + 2 Cytochromes-C-Oxidized <=> 2 H+ + Tetrathionate + 2 Cytochromes-C-Reduced (rxn27320, EC 1.8.2.2)
- H2O + NO + Cytochromes-C <=> 2 H+ + Nitrite + Cytochromes-C-Reduced (rxn28032, EC 1.7.2.1)
- 2 H+ [outside] + Ubiquinol-6 [outside] + 2 Cytochromes-C-Oxidized [outside] <=> 4 H+ [inside] + Q [outside] + 2 Cytochromes-C-Reduced [outside] (rxn30644)
- D-Lactate + 2 Cytochromes-C <=> Pyruvate + 2 Cytochromes-C-Reduced (rxn30647)
- L-Galactono-1,4-lactone + 2 Cytochromes-C <=> L-Ascorbate + 2 Cytochromes-C-Reduced (rxn30675)
- ubiquinol(9) + 2 Cytochromes-C-Oxidized <=> 2 H+ + Ubiquinone-9 + 2 Cytochromes-C-Reduced (rxn37579, EC 1.10.2.2)
- 2 Cytochromes-C-Oxidized + ubiquinol(8) <=> 2 H+ + Ubiquinone-8 + 2 Cytochromes-C-Reduced (rxn37580, EC 1.10.2.2)
- Ubiquinol-8 + 2 Cytochromes-C-Oxidized <=> 2 H+ + Ubiquinone-8 + 2 Cytochromes-C-Reduced (rxn37650, EC 1.10.2.2)
- H2O + Hydrazine + 3 Cytochromes-C-Oxidized <=> NH3 + 2 H+ + NO + 3 Cytochromes-C-Reduced (rxn40602, EC 1.7.2.7)
- n-Butanol + 2 Cytochromes-C-Oxidized <=> 2 H+ + Butanal + 2 Cytochromes-C-Reduced (rxn40766, EC 1.1.2.9)
- 2 Cytochromes-C-Oxidized + Menaquinols <=> 2 H+ + 2 Cytochromes-C-Reduced + Menaquinones (rxn40888, EC 7.1.1.h)
- e- + Cytochromes-C-Oxidized <=> Cytochromes-C-Reduced (rxn41086)
- L-Ascorbate + 2 Cytochromes-C-Oxidized <=> H+ + 2 Cytochromes-C-Reduced (rxn41636)
- 3 H2O + 6 Cytochromes-C-Oxidized + SoxY-S-S-Thiocysteine <=> 7 H+ + 6 Cytochromes-C-Reduced + SoxY-Thiocysteine-Sulfate (rxn41674, EC 1.8.2.6)
- L-Gulonolactone + 4 Cytochromes-C-Oxidized <=> 4 H+ + Dehydroascorbate + 4 Cytochromes-C-Reduced (rxn42385, EC 1.3.2.-)
- Hydroxylamine + 3 Cytochromes-C-Oxidized <=> 3 H+ + NO + 3 Cytochromes-C-Reduced (rxn43014, EC 1.7.2.6)
- 2 Cytochromes-C-Oxidized + POLYVINYL-ALCOHOL <=> 4 H+ + 2 Cytochromes-C-Reduced + Oxidized-Polyvinyl-Alcohol (rxn43655, EC 1.1.2.6)
- Hydroxylamine + 2 Cytochromes-C-Oxidized <=> 2 H+ + 2 Cytochromes-C-Reduced + Nitroxyl (rxn43787)
- L-Gulonolactone + 2 Cytochromes-C-Oxidized <=> L-Ascorbate + 3 H+ + 2 Cytochromes-C-Reduced (rxn44140)
- H2S2O3 + C15812 + 2 Cytochromes-C-Oxidized <=> 2 H+ + 2 Cytochromes-C-Reduced + SoxY-Thiocysteine-S-Sulfate (rxn44982, EC 2.8.5.2)
- H2S2O3 + 2 Cytochromes-C-Oxidized + L-Cysteine-Desulfurases <=> 2 H+ + 2 Cytochromes-C-Reduced + SoxY-Thiocysteine-Sulfate (rxn45544)
- D-Mannitol + 2 Cytochromes-C-Oxidized <=> 2 H+ + D-Fructose + 2 Cytochromes-C-Reduced (rxn45877, EC 1.1.2.2)
- Ethanol + 2 Cytochromes-C-Oxidized <=> 2 H+ + Acetaldehyde + 2 Cytochromes-C-Reduced (rxn47144)
- Hydrazine + 4 Cytochromes-C-Oxidized <=> 4 H+ + N2 + 4 Cytochromes-C-Reduced (rxn47318, EC 1.7.2.8)
- H2O [inside] + Hydroxylamine [inside] + 4 Cytochromes-C-Oxidized [outside] <=> 4 H+ [inside] + Nitrite [inside] + 4 Cytochromes-C-Reduced [outside] (rxn47502)
- 2 Cytochromes-C-Oxidized [outside] + ETR-Quinols [inside] <=> 2 H+ [inside] + 2 Cytochromes-C-Reduced [outside] + ETR-Quinones [inside] (rxn47873)
- 2 Cytochromes-C-Oxidized [outside] + Ubiquinols [inside] <=> 2 H+ [inside] + 2 Cytochromes-C-Reduced [outside] + Ubiquinones [inside] (rxn48410)
- Galactose + 2 Cytochromes-C-Oxidized <=> 2 H+ + 2 Cytochromes-C-Reduced + 3-dehydro-D-galactopyranose (rxn57314)
- 2 Cytochromes-C-Oxidized [outside] + Menaquinols [inside] <=> 2 H+ [outside] + 2 Cytochromes-C-Reduced [outside] + Menaquinones [inside] (rxn57574)
- 2 Cytochromes-C-Oxidized [outside] + Ubiquinols [inside] <=> 2 H+ [outside] + 2 Cytochromes-C-Reduced [outside] + Ubiquinones [inside] (rxn57588)
- (R)-2-hydroxybutyrate + 2 Cytochromes-C-Oxidized <=> 2 H+ + 2-Oxobutyrate + 2 Cytochromes-C-Reduced (rxn57635)
- Glycolate + 2 Cytochromes-C-Oxidized <=> Glyoxalate + 2 H+ + 2 Cytochromes-C-Reduced (rxn57916)
- 2 Cytochromes-C-Oxidized + 2-deoxy-beta-D-ribopyranose <=> 2 H+ + 2 Cytochromes-C-Reduced + 2-deoxy-ribono-1,5-lactone (rxn58325)
- 2-phenylethanol + 2 Cytochromes-C-Oxidized <=> 2 H+ + alpha-Tolualdehyde + 2 Cytochromes-C-Reduced (rxn58844)
- D-Glucoside + 2 Cytochromes-C-Oxidized <=> 2 H+ + 2 Cytochromes-C-Reduced (rxn59065)
- TRHL + 2 Cytochromes-C-Oxidized <=> 2 H+ + 2 Cytochromes-C-Reduced + 3'-keto-alpha,alpha-trehalose (rxn59086)
- e- [outside] + Cytochromes-C-Oxidized [inside] <=> Cytochromes-C-Reduced [inside] (rxn59146)
- e- [inside] + Cytochromes-C-Oxidized [outside] <=> Cytochromes-C-Reduced [outside] (rxn59150)
- 2 Cytochromes-C-Oxidized + Galactosides <=> 2 H+ + 2 Cytochromes-C-Reduced (rxn60100)
- Maltose + 2 Cytochromes-C-Oxidized <=> 2 H+ + 2 Cytochromes-C-Reduced + 3'-dehydromaltose (rxn60110)
- H2O + Thiocyanate + 2 Cytochromes-C-Oxidized <=> 2 H+ + S + Cyanate + 2 Cytochromes-C-Reduced (rxn60241)
- D-Glucose + 2 Cytochromes-C-Oxidized <=> 2 H+ + 2 Cytochromes-C-Reduced (rxn60259)
- Sucrose + 2 Cytochromes-C-Oxidized <=> 2 H+ + 3-Ketosucrose + 2 Cytochromes-C-Reduced (rxn60384)
- LACT + 2 Cytochromes-C-Oxidized <=> 2 H+ + 3-Ketolactose + 2 Cytochromes-C-Reduced (rxn60723)
Consumed in:
- O2 + 4 H+ + 4 Cytochromes-C-Reduced <=> 2 H2O + 4 Cytochromes-C-Oxidized (rxn19357, EC 1.9.3.1)
- H2O2 + 2 H+ + 2 Cytochromes-C-Reduced <=> 2 H2O + 2 Cytochromes-C-Oxidized (rxn19360, EC 1.11.1.5)
- Fe+3 + Cytochromes-C-Reduced <=> Fe+2 + Cytochromes-C-Oxidized (rxn19937, EC 1.9.98.1, 1.9.99.1)
- O2 + 4 Cytochromes-C-Reduced <=> 4 Cytochromes-C (rxn30638)
- O2 [inside] + 8 H+ [outside] + 4 Cytochromes-C-Reduced [outside] <=> 2 H2O [inside] + 4 H+ [inside] + 4 Cytochromes-C-Oxidized [outside] (rxn30645)
- Sulfate + 2 Cytochromes-C-Reduced <=> Sulfite + 2 Cytochromes-C (rxn31078)
- 3 H+ [inside] + Arsenate [inside] + 2 Cytochromes-C-Reduced [outside] <=> H2O [inside] + Arsenite [inside] + 2 Cytochromes-C-Oxidized [outside] (rxn40617, EC 1.20.2.1)
- O2 + 2 H+ + 2 Cytochromes-C-Reduced + Nitroxyl <=> H2O + Nitrite + 2 Cytochromes-C-Oxidized (rxn41744)
- Cytochromes-C-Reduced + Oxidized-Rusticyanins <=> Cytochromes-C-Oxidized + Reduced-Rusticyanins (rxn42086)
- O2 [inside] + 8 H+ [inside] + 4 Cytochromes-C-Reduced [outside] <=> 2 H2O [inside] + 4 H+ [outside] + 4 Cytochromes-C-Oxidized [outside] (rxn44249, EC 1.9.3.1)
- 3 H+ [inside] + Nitrate [inside] + 2 Cytochromes-C-Reduced [outside] <=> H2O [inside] + Nitrite [inside] + 2 Cytochromes-C-Oxidized [outside] (rxn46891)
- 3 H+ + Nitrate + 2 Cytochromes-C-Reduced <=> H2O + Nitrite + 2 Cytochromes-C-Oxidized (rxn47760, EC 1.9.6.1)
- 4 H+ [outside] + Arsenate [outside] + 2 Cytochromes-C-Reduced [inside] <=> H2O [outside] + H+ [inside] + Arsenite [outside] + 2 Cytochromes-C-Oxidized [inside] (rxn57891)
- Cytochromes-C-Reduced + an oxidized cytochrome cm552 <=> Cytochromes-C-Oxidized + a reduced cytochrome cm552 (rxn57920)
- Cytochromes-C-Reduced + Oxidized-Azurins <=> Cytochromes-C-Oxidized + Reduced-Azurins (rxn58165)